One subsystem of iCstr1116FB23 (BioModels MODEL2304270004), a genome-scale metabolic model of Corynebacterium striatum: 5 reactions and 6 genes.

1. 1-deoxy-D-xylulose 5-phosphate synthase, EC 2.2.1.7
   Glyceraldehyde 3-phosphate + H+ + Pyruvate => CO2 + 1-deoxy-D-xylulose 5-phosphate  (default)
   Genes: I6I73_00540

2. Thiamine diphosphokinase, EC 2.7.6.2
   ATP + Thiamin => AMP + H+ + Thiamine diphosphate  (default)
   Genes: I6I73_01110

3. Thiamin pyrophosphatase, EC 3.6.1.-, 3.6.1.15
   H2O + Thiamine diphosphate => H+ + Phosphate + Thiamin monophosphate  (default)
   Genes: I6I73_07940 or I6I73_10090

4. Thiamine-phosphate kinase, EC 2.7.4.16
   ATP + Thiamin monophosphate => ADP + Thiamine diphosphate  (default)
   Genes: I6I73_01875

5. Thiamine-phosphate diphosphorylase, EC 2.5.1.3
   2-Methyl-4-amino-5-hydroxymethylpyrimidine diphosphate + 4-Methyl-5-(2-phosphoethyl)-thiazole => Diphosphate + Thiamin monophosphate  (default)
   Genes: I6I73_12095

Subsystem: Thiamine metabolism